Organism: Pelobacter propionicus (strain DSM 2379 / NBRC 103807 / OttBd1)

Sub-pathway: 5-aminolevulinate from L-glutamyl-tRNA(Glu)
Step 1 of 2: Glutamyl-tRNA reductase, gene hemA (Ppro_3377), UniProt A1AUE9, EC 1.2.1.70
  (S)-4-amino-5-oxopentanoate + tRNA(Glu) + NADP(+) = L-glutamyl-tRNA(Glu) + NADPH + H(+) [RHEA:12344]
  Function: Catalyzes the NADPH-dependent reduction of glutamyl-tRNA(Glu) to glutamate 1-semialdehyde (GSA).
  Evidence for the pathway: by sequence model
Step 2 of 2: Glutamate-1-semialdehyde 2,1-aminomutase, gene hemL (Ppro_2666), UniProt A1ASE9, EC 5.4.3.8
  (S)-4-amino-5-oxopentanoate = 5-aminolevulinate [RHEA:14265]
  Cofactors: pyridoxal 5'-phosphate
  Location: Cytoplasm
  Evidence for the pathway: by sequence model

Sub-pathway: coproporphyrinogen-III from 5-aminolevulinate
Step 2 of 4: Porphobilinogen deaminase, gene hemC (Ppro_3375), UniProt A1AUE7, EC 2.5.1.61
  4 porphobilinogen + H2O = hydroxymethylbilane + 4 NH4(+) [RHEA:13185]
  Cofactors: dipyrromethane
  Function: Tetrapolymerization of the monopyrrole PBG into the hydroxymethylbilane pre-uroporphyrinogen in several discrete steps.
  Evidence for the pathway: by sequence model
Step 4 of 4: Uroporphyrinogen decarboxylase, gene hemE (Ppro_0619), UniProt A1ALN0, EC 4.1.1.37
  uroporphyrinogen III + 4 H(+) = coproporphyrinogen III + 4 CO2 [RHEA:19865]
  Location: Cytoplasm
  Function: Catalyzes the decarboxylation of four acetate groups of uroporphyrinogen-III to yield coproporphyrinogen-III.
  Evidence for the pathway: by sequence model

Pathway: protoporphyrin-IX biosynthesis (porphyrin-containing compound metabolism) in Pelobacter propionicus (strain DSM 2379 / NBRC 103807 / OttBd1).
